Targeting adenosine signaling pathways for cancer therapy
Adenosine signaling in tumor-associated macrophages and targeting adenosine signaling for cancer therapy. Lei Yang, et al. Cancer Biol Med. 2024 Nov 15;21(11). PMC11667779, F4

Targeting adenosine signaling pathways for cancer therapy. Many antibodies have been developed to block CD39/CD73 activity and suppress the production of adenosine. Some chemical antagonists have been developed to inhibit adenosine signaling in immune and tumor cells to block CD39/CD73 enzyme activity. Many inhibitors have been developed to counteract adenosine signaling in immune cells via A2AR/A2BR. Targeting the adenosine signaling pathway in the TME alleviates the immunosuppressive microenvironment and unleashes the anti-tumor potential of immune cells. ATP, adenosine triphosphate
